Transcription factor: Pitx3 (paired-like homeodomain transcription factor 3)
Species: Mus musculus
Database: TRRUST v2
Content: regulatory links found by sentence-based text mining and checked by hand

Activated targets (5):
- Foxe3 (forkhead box E3): PMID 24307298
- Bdnf (brain derived neurotrophic factor): PMID 23145024
- En1 (engrailed 1): PMID 23863478
- Slc18a2 (solute carrier family 18 (vesicular monoamine), member 2): PMID 19780901
- Slc6a3 (solute carrier family 6 (neurotransmitter transporter, dopamine), member 3): PMID 19780901

Targets, direction not stated (1):
- Aldh1a1 (aldehyde dehydrogenase family 1, subfamily A1): PMID 17592014
